Caption: Perkin rearrangement of 3-bromocoumarins (1) to benzofuran-2-carboxylic acids (2) based on the mechanistic pathway reported by Bowden and Battah.
Paper: Expedited Synthesis of Benzofuran-2-Carboxylic Acids via Microwave-Assisted Perkin Rearrangement Reaction. Karla-Sue C. Marriott, et al. Tetrahedron Lett. ;53(26):3319-3321. PMC3377186, S2
Pathway figure: Perkin rearrangement of 3-bromocoumarins (1) to benzofuran-2-carboxylic acids (2) based on the mechanistic pathway reported by Bowden and Battah
